Organism: Agrobacterium fabrum (strain C58 / ATCC 33970) (Agrobacterium tumefaciens (strain C58))

Member: Cobyric acid synthase, gene cobQ (Atu2808), UniProt Q8UBP3
  Function: Catalyzes amidations at positions B, D, E, and G on adenosylcobyrinic A,C-diamide. NH(2) groups are provided by glutamine, and one molecule of ATP is hydrogenolyzed for each amidation.
  Evidence for the pathway: by sequence model

Sub-pathway: cob(II)yrinate a,c-diamide from precorrin-2 (aerobic route)
Step 9 of 10: Hydrogenobyrinate a,c-diamide synthase, gene cobB (Atu2793), UniProt Q8UBQ8, EC 6.3.5.9
  hydrogenobyrinate + 2 L-glutamine + 2 ATP + 2 H2O = hydrogenobyrinate a,c-diamide + 2 L-glutamate + 2 ADP + 2 phosphate + 2 H(+) [RHEA:12544]
  Cofactors: Mg(2+)
  Function: Catalyzes the ATP-dependent amidation of the two carboxylate groups at positions a and c of hydrogenobyrinate, using either L-glutamine or ammonia as the nitrogen source.
  Evidence for the pathway: by sequence model

Sub-pathway: cob(II)yrinate a,c-diamide from sirohydrochlorin (anaerobic route)
Step 6 of 10: Cobalt-precorrin-5B C(1)-methyltransferase, gene cbiD (Atu2795), UniProt Q8UBQ6, EC 2.1.1.195
  Co-precorrin-5B + S-adenosyl-L-methionine = Co-precorrin-6A + S-adenosyl-L-homocysteine [RHEA:26285]
  Function: Catalyzes the methylation of C-1 in cobalt-precorrin-5B to form cobalt-precorrin-6A.
  Evidence for the pathway: by sequence model

Pathway: adenosylcobalamin biosynthesis (cofactor biosynthesis) in Agrobacterium fabrum (strain C58 / ATCC 33970) (Agrobacterium tumefaciens (strain C58)).
